conserved hypothetical protein (PA0141)

Organism: Pseudomonas aeruginosa PAO1
Location: Cytoplasmic
General function: phosphorus metabolic process
Specific function: polyphosphate kinase activity

Gene Ontology
Function: polyphosphate kinase activity
Process: phosphorus metabolic process